Possible Homo sapiens genes, matched automatically to the figure's text: DIO2, SLCO1C1, SLC16A2, LAT2, SLC7A6, SLC7A8, SLC7A5, LAT

Caption: Trafficking of THs to the brain across the blood–brain barrier (BBB). T4 is the main hormone crossing the BBB. It then enters astrocytes through both OATP1C1 (green rectangles) and MCT8 (yellow ovals) transporters, as well as through other transporters (blue rectangles), such as LAT1/LAT2. T3 is much less represented in the blood; a few molecules can perhaps reach astrocytes through MCT8. Once in the astrocytes, T4 is converted to T3 by deiodinase 2 (DIO2). T3 can then exit astrocytes through transporters that are not well characterized (grey rectangles) and enter neurons through MCT8. In the neuron, T3 can enter the nucleus and bind its nuclear receptors (pathway a) or it can be catabolized by DIO3 (pathway b).
Paper: Involvement of Thyroid Hormones in Brain Development and Cancer. Gabriella Schiera, et al. Cancers (Basel). 2021 Jun;13(11):2693. PMC8197921, F2
Pathway figure: Involvement of Thyroid Hormones in Brain Development and Cancer
